dap3 (ZFIN:ZDB-GENE-051129-2)
Organism: Danio rerio
Type: Gene Ontology causal activity model

Annotated activities:
- dap3 acts causally upstream of or within response to hypoxia [direct assay: PMID 15994372]